Reaction: H2O + L-Malyl-CoA <-> Coenzyme A + L-Malate (SABIO-RK)

Rhodobacter sphaeroides: (3S)-malyl-CoA thioesterase (EC 3.1.2.30), mcl2 (D3JV05). Source: The apparent malate synthase activity of Rhodobacter sphaeroides is due to two paralogous enzymes, (3S)-Malyl-coenzyme A (CoA)/{beta}-methylmalyl-CoA lyase and (3S)- Malyl-CoA thioesterase (PMID 20047909).
  - H2O + L-Malyl-CoA => L-Malate + Coenzyme A; rate law Michaelis-Menten; recombinant; pH 7.5, 30 °C; kcat 110 s^-1, concentration(L-Malyl-CoA) 2e-05 to 0.0002 M, kcat/Km(L-Malyl-CoA) 1.2e+06 M^-1 s^-1, Km(L-Malyl-CoA) 9e-05 M, concentration(unknown compound) 5e-05 to 0.0005 mg/ml